Organism: Enterococcus faecalis (strain ATCC 700802 / V583)

Sub-pathway: allantoate from (S)-allantoin
Step 1 of 1: Allantoinase, gene allB (EF_2999), UniProt Q82ZQ1, EC 3.5.2.5
  (S)-allantoin + H2O = allantoate + H(+) [RHEA:17029]
  Cofactors: Zn(2+)
  Function: Catalyzes the conversion of allantoin (5-ureidohydantoin) to allantoic acid by hydrolytic cleavage of the five-member hydantoin ring.
  Evidence for the pathway: by sequence model

Pathway: (S)-allantoin degradation (nitrogen metabolism) in Enterococcus faecalis (strain ATCC 700802 / V583).
